Relations of Homo sapiens PPP3CA in Comparative Toxicogenomics Database, through Pathway Commons
This database curates links between chemicals and genes. Its gene-to-gene pairs are inferred by rule, often only because both genes are linked to the same chemical, so the cited papers may not show a direct effect.

PPP3CA changes the state of NFATC1 [PMID 8631904, 8799126, 10770799, 10860980, 11030334, 11080163 and 6 more].
PPP3CA has its expression controlled by IGF2; INS [PMID 28628672]; NOG [PMID 27188386].
PPP3CA has its state changed by ABCB1 [PMID 15112361, 19880376]; SLC22A1 [PMID 19880376, 24947867]; SLCO1A2 [PMID 19880376, 24947867]; SLCO1B1 [PMID 19880376, 24947867]; SLCO1B3 [PMID 19880376, 24947867]; SLCO2A1 [PMID 19880376, 24947867]; SLCO2B1 [PMID 19880376, 24947867]; SLCO5A1 [PMID 19880376, 24947867].
PPP3CA is affected by 1,2,3-Trichloropropane [PMID 22952646]; 1-chloro-2,4-dinitrobenzene; 17beta-estradiol [PMID 20068009, 21185374]; 3-isobutyl-1-methyl-7H-xanthine [PMID 28628672]; 4,4'-sulfonyldiphenol [PMID 28628672, 34186270]; 4-hydroxynon-2-enal [PMID 12419474]; 5-fluorouracil [PMID 15585135, 16391804, 16803524]; Arsenic Trioxide [PMID 17963750]; Bisphenol B [PMID 34186270]; Copper [PMID 30911355]; Glyphosate [PMID 31295307]; Resveratrol [PMID 23557933]; Tylophorine [PMID 19284764]; acrolein [PMID 32699268]; aflatoxin B1 [PMID 27153756, 30157460]; all-trans-retinoic acid [PMID 16140955, 21934132]; alpha-pinene [PMID 32699268]; aristolochic acid A [PMID 33212167]; benzatropine [PMID 34122009]; benzo[a]pyrene [PMID 20064835, 20106945, 20504355, 21632981, 21715664, 22316170 and 1 more]; benzo[a]pyrene diol epoxide I [PMID 19150397]; benzyl acetate [PMID 22952646]; bisphenol A [PMID 34186270]; bisphenol F [PMID 28628672, 34186270]; cadmium dichloride [PMID 12160620, 18560533, 31077537].
PPP3CA is affected by calcitriol [PMID 16002434]; chelator [PMID 30911355]; chlorendic acid [PMID 22952646]; cisplatin [PMID 21858171]; cypermethrin; dexamethasone [PMID 28628672]; dorsomorphin [PMID 27188386]; doxorubicin [PMID 29803840]; entinostat [PMID 26272509, 27188386]; formaldehyde [PMID 23649840]; fulvestrant [PMID 32415908]; gallic acid [PMID 34408198]; indometacin [PMID 28628672]; irinotecan [PMID 16391804, 18927307]; ivermectin [PMID 32959892]; methylmercury chloride [PMID 28001369]; ozone [PMID 32699268, 35430440]; paracetamol [PMID 21420995, 25704631, 33387578]; paraquat [PMID 28619522]; piroxicam [PMID 21858171]; quercetin [PMID 19880376, 21632981]; sodium arsenite [PMID 28589171]; staurosporine [PMID 10898953]; tacrolimus hydrate; tert-butyl hydroperoxide [PMID 12419474].
PPP3CA is affected by thapsigargin [PMID 10898953, 17963750]; valproic acid [PMID 23179753, 25979313, 29154799]; volatile organic compound [PMID 32699268]; zoledronic acid [PMID 24714768].
PPP3CA is in a complex with PPP3R1 [PMID 8524402, 8631904, 9660947, 9794241, 11015619, 11123943 and 10 more].